Equation: phosphoenolpyruvate + H2O = pyruvate + phosphate
Left side:
- phosphoenolpyruvate [phosphonatoenolpyruvate]: CHEBI:58702; formula C3H2O6P, charge -3; SMILES C=C(OP(=O)([O-])[O-])C(=O)[O-]
- H2O [water]: CHEBI:15377; formula H2O, charge 0; SMILES O
Right side:
- pyruvate: CHEBI:15361; formula C3H3O3, charge -1; SMILES CC(=O)C(=O)[O-]
- phosphate [hydrogenphosphate]: CHEBI:43474; formula HO4P, charge -2; SMILES O=P([O-])([O-])O
Reaction SMILES (left to right): C=C(OP(=O)([O-])[O-])C(=O)[O-].[H]O[H]>>CC(=O)C(=O)[O-].O=P([O-])([O-])O
Status: approved, chemically balanced.

Enzymes curated in Swiss-Prot (2 proteins, 2 organisms):
- Allium cepa (Onion): ACPEPP (Q93WP4; experimental)
- Deinococcus radiodurans (strain ATCC 13939 / DSM 20539 / JCM 16871 / CCUG 27074 / LMG 4051 / NBRC 15346 / NCIMB 9279 / VKM B-1422 / R1): DR_1281 (Q9RUV0; experimental; PMID:17847097)

Literature: PMID:16667434

Enzyme classification: EC 3.1.3.60, phosphoenolpyruvate phosphatase
Gene Ontology function: GO:0050189 phosphoenolpyruvate phosphatase activity
Cross-references: EcoCyc PHOSPHOENOLPYRUVATE-PHOSPHATASE-RXN; MetaCyc PHOSPHOENOLPYRUVATE-PHOSPHATASE-RXN; KEGG R00208
Comment: Published in: "Characteristics of phosphoenolpyruvate phosphatase purified from Allium cepa." Shinano T., Yonetani R., Ushihara N., Adachi H., Wasaki J., Matsui H., Osaki M. Plant Sci. 161:861-869(2001)
Rhea entry RHEA:19997.
